Subunit: SLC30A8
Organism: Homo sapiens

Complexes listed under this subunit:
ZNT8 proton-coupled zinc antiporter homodimer: SLC30A8 x2 [ComplexPortal, PDB; PMID 33485965, 14755292, 32723473, 37373160; PDB:6xpd, PDB:6xpf, PDB:6xpe, PDB:6XPD, PDB:6XPF, PDB:6XPE]